Compound: Selfotel
KEGG compound C13735

Properties
Formula: C7H14NO5P
Exact mass: 223.061
Mol weight: 223.1635

Comment
Same as: D02410

Cross-references
CAS: 110347-85-8
PubChem: 586324
ChEBI: 34973
NIKKAJI: J263.315I
